# NEDD8
Organism: Homo sapiens

Complexes listed under this subunit:
1. NEDD8 x4 [PDB; PDB:1ndd]
2. KHNYN, NEDD8 [PDB; PDB:2n7k]
3. PRKN, NEDD8 [PDB; PDB:8wzo, PDB:8wzn]
4. NEDD8, SENP8 [PDB; PDB:1xt9, PDB:2bkr]
5. ARIH2, NEDD8, CUL5, RNF7 [PDB; PDB:7oni]
6. NUB1L-UFD1-NPL4-NEDD8 complex: NEDD8, NPLOC4, UFD1, NUB1 [CORUM; PMID 24019527]
7. NAE1 x4, NEDD8 x4, UBA3 x4 [PDB; PDB:3dbh, PDB:3gzn, PDB:3dbr, PDB:1r4m, PDB:1r4n, PDB:3dbl]